Organism: Homo sapiens

Regulation collected from pathway and interaction resources:
BIRC6+RPS27A complex activates [this gene product] [SIGNOR; PMID 34199813]
BIRC6+UBA52 complex activates [this gene product] [SIGNOR; PMID 34199813]
BIRC6+UBB complex activates [this gene product] [SIGNOR; PMID 34199813]
BIRC6+UBC complex activates [this gene product] [SIGNOR; PMID 34199813]
RPS27A+UBE2A complex activates [this gene product] [SIGNOR; PMID 34199813]
RPS27A+UBE2B complex activates [this gene product] [SIGNOR; PMID 34199813]
RPS27A+UBE2C complex activates [this gene product] [SIGNOR; PMID 34199813]
RPS27A+UBE2D1 complex activates [this gene product] [SIGNOR; PMID 34199813]
RPS27A+UBE2D2 complex activates [this gene product] [SIGNOR; PMID 34199813]
RPS27A+UBE2D3 complex activates [this gene product] [SIGNOR; PMID 34199813]
RPS27A+UBE2D4 complex activates [this gene product] [SIGNOR; PMID 34199813]
RPS27A+UBE2E1 complex activates [this gene product] [SIGNOR; PMID 34199813]
RPS27A+UBE2E2 complex activates [this gene product] [SIGNOR; PMID 34199813]
RPS27A+UBE2E3 complex activates [this gene product] [SIGNOR; PMID 34199813]
RPS27A+UBE2G1 complex activates [this gene product] [SIGNOR; PMID 34199813]
RPS27A+UBE2G2 complex activates [this gene product] [SIGNOR; PMID 34199813]
RPS27A+UBE2H complex activates [this gene product] [SIGNOR; PMID 34199813]
RPS27A+UBE2I complex activates [this gene product] [SIGNOR; PMID 34199813]
RPS27A+UBE2J1 complex activates [this gene product] [SIGNOR; PMID 34199813]
RPS27A+UBE2J2 complex activates [this gene product] [SIGNOR; PMID 34199813]
RPS27A+UBE2K complex activates [this gene product] [SIGNOR; PMID 34199813]
RPS27A+UBE2L3 complex activates [this gene product] [SIGNOR; PMID 34199813]
RPS27A+UBE2L5 complex activates [this gene product] [SIGNOR; PMID 34199813]
RPS27A+UBE2L6 complex activates [this gene product] [SIGNOR; PMID 34199813]
RPS27A+UBE2M complex activates [this gene product] [SIGNOR; PMID 34199813]
RPS27A+UBE2N complex activates [this gene product] [SIGNOR; PMID 34199813]
RPS27A+UBE2NL complex activates [this gene product] [SIGNOR; PMID 34199813]
RPS27A+UBE2Q1 complex activates [this gene product] [SIGNOR; PMID 34199813]
RPS27A+UBE2Q2 complex activates [this gene product] [SIGNOR; PMID 34199813]
RPS27A+UBE2R2 complex activates [this gene product] [SIGNOR; PMID 34199813]
RPS27A+UBE2S complex activates [this gene product] [SIGNOR; PMID 34199813]
RPS27A+UBE2T complex activates [this gene product] [SIGNOR; PMID 34199813]
RPS27A+UBE2U complex activates [this gene product] [SIGNOR; PMID 34199813]
RPS27A+UBE2V1 complex activates [this gene product] [SIGNOR; PMID 34199813]
RPS27A+UBE2V2 complex activates [this gene product] [SIGNOR; PMID 34199813]
RPS27A+UBE2W complex activates [this gene product] [SIGNOR; PMID 34199813]
RPS27A+UBE2Z complex activates [this gene product] [SIGNOR; PMID 34199813]
UBA52+UBE2A complex activates [this gene product] [SIGNOR; PMID 34199813]
UBA52+UBE2B complex activates [this gene product] [SIGNOR; PMID 34199813]
UBA52+UBE2C complex activates [this gene product] [SIGNOR; PMID 34199813]
UBA52+UBE2D1 complex activates [this gene product] [SIGNOR; PMID 34199813]
UBA52+UBE2D2 complex activates [this gene product] [SIGNOR; PMID 34199813]
UBA52+UBE2D3 complex activates [this gene product] [SIGNOR; PMID 34199813]
UBA52+UBE2D4 complex activates [this gene product] [SIGNOR; PMID 34199813]
UBA52+UBE2E1 complex activates [this gene product] [SIGNOR; PMID 34199813]
UBA52+UBE2E2 complex activates [this gene product] [SIGNOR; PMID 34199813]
UBA52+UBE2E3 complex activates [this gene product] [SIGNOR; PMID 34199813]
UBA52+UBE2G1 complex activates [this gene product] [SIGNOR; PMID 34199813]
UBA52+UBE2G2 complex activates [this gene product] [SIGNOR; PMID 34199813]
UBA52+UBE2H complex activates [this gene product] [SIGNOR; PMID 34199813]
UBA52+UBE2I complex activates [this gene product] [SIGNOR; PMID 34199813]
UBA52+UBE2J1 complex activates [this gene product] [SIGNOR; PMID 34199813]
UBA52+UBE2J2 complex activates [this gene product] [SIGNOR; PMID 34199813]
UBA52+UBE2K complex activates [this gene product] [SIGNOR; PMID 34199813]
UBA52+UBE2L3 complex activates [this gene product] [SIGNOR; PMID 34199813]
UBA52+UBE2L5 complex activates [this gene product] [SIGNOR; PMID 34199813]
UBA52+UBE2L6 complex activates [this gene product] [SIGNOR; PMID 34199813]
UBA52+UBE2M complex activates [this gene product] [SIGNOR; PMID 34199813]
UBA52+UBE2N complex activates [this gene product] [SIGNOR; PMID 34199813]
UBA52+UBE2NL complex activates [this gene product] [SIGNOR; PMID 34199813]
UBA52+UBE2Q1 complex activates [this gene product] [SIGNOR; PMID 34199813]
UBA52+UBE2Q2 complex activates [this gene product] [SIGNOR; PMID 34199813]
UBA52+UBE2R2 complex activates [this gene product] [SIGNOR; PMID 34199813]
UBA52+UBE2S complex activates [this gene product] [SIGNOR; PMID 34199813]
UBA52+UBE2T complex activates [this gene product] [SIGNOR; PMID 34199813]
UBA52+UBE2U complex activates [this gene product] [SIGNOR; PMID 34199813]
UBA52+UBE2V1 complex activates [this gene product] [SIGNOR; PMID 34199813]
UBA52+UBE2V2 complex activates [this gene product] [SIGNOR; PMID 34199813]
UBA52+UBE2W complex activates [this gene product] [SIGNOR; PMID 34199813]
UBA52+UBE2Z complex activates [this gene product] [SIGNOR; PMID 34199813]
UBB+UBE2A complex activates [this gene product] [SIGNOR; PMID 34199813]
UBB+UBE2B complex activates [this gene product] [SIGNOR; PMID 34199813]
UBB+UBE2C complex activates [this gene product] [SIGNOR; PMID 34199813]
UBB+UBE2D1 complex activates [this gene product] [SIGNOR; PMID 34199813]
UBB+UBE2D2 complex activates [this gene product] [SIGNOR; PMID 34199813]
UBB+UBE2D3 complex activates [this gene product] [SIGNOR; PMID 34199813]
UBB+UBE2D4 complex activates [this gene product] [SIGNOR; PMID 34199813]
UBB+UBE2E1 complex activates [this gene product] [SIGNOR; PMID 34199813]
UBB+UBE2E2 complex activates [this gene product] [SIGNOR; PMID 34199813]
UBB+UBE2E3 complex activates [this gene product] [SIGNOR; PMID 34199813]
UBB+UBE2G1 complex activates [this gene product] [SIGNOR; PMID 34199813]
UBB+UBE2G2 complex activates [this gene product] [SIGNOR; PMID 34199813]
UBB+UBE2H complex activates [this gene product] [SIGNOR; PMID 34199813]
UBB+UBE2I complex activates [this gene product] [SIGNOR; PMID 34199813]
UBB+UBE2J1 complex activates [this gene product] [SIGNOR; PMID 34199813]
UBB+UBE2J2 complex activates [this gene product] [SIGNOR; PMID 34199813]
UBB+UBE2K complex activates [this gene product] [SIGNOR; PMID 34199813]
UBB+UBE2L3 complex activates [this gene product] [SIGNOR; PMID 34199813]
UBB+UBE2L5 complex activates [this gene product] [SIGNOR; PMID 34199813]
UBB+UBE2L6 complex activates [this gene product] [SIGNOR; PMID 34199813]
UBB+UBE2M complex activates [this gene product] [SIGNOR; PMID 34199813]
UBB+UBE2N complex activates [this gene product] [SIGNOR; PMID 34199813]
UBB+UBE2NL complex activates [this gene product] [SIGNOR; PMID 34199813]
UBB+UBE2Q1 complex activates [this gene product] [SIGNOR; PMID 34199813]
UBB+UBE2Q2 complex activates [this gene product] [SIGNOR; PMID 34199813]
UBB+UBE2R2 complex activates [this gene product] [SIGNOR; PMID 34199813]
UBB+UBE2S complex activates [this gene product] [SIGNOR; PMID 34199813]
UBB+UBE2T complex activates [this gene product] [SIGNOR; PMID 34199813]
UBB+UBE2U complex activates [this gene product] [SIGNOR; PMID 34199813]
UBB+UBE2V1 complex activates [this gene product] [SIGNOR; PMID 34199813]
UBB+UBE2V2 complex activates [this gene product] [SIGNOR; PMID 34199813]
UBB+UBE2W complex activates [this gene product] [SIGNOR; PMID 34199813]
UBB+UBE2Z complex activates [this gene product] [SIGNOR; PMID 34199813]
UBC+UBE2A complex activates [this gene product] [SIGNOR; PMID 34199813]
UBC+UBE2B complex activates [this gene product] [SIGNOR; PMID 34199813]
UBC+UBE2C complex activates [this gene product] [SIGNOR; PMID 34199813]
UBC+UBE2D1 complex activates [this gene product] [SIGNOR; PMID 34199813]
UBC+UBE2D2 complex activates [this gene product] [SIGNOR; PMID 34199813]
UBC+UBE2D3 complex activates [this gene product] [SIGNOR; PMID 34199813]
UBC+UBE2D4 complex activates [this gene product] [SIGNOR; PMID 34199813]
UBC+UBE2E1 complex activates [this gene product] [SIGNOR; PMID 34199813]
UBC+UBE2E2 complex activates [this gene product] [SIGNOR; PMID 34199813]
UBC+UBE2E3 complex activates [this gene product] [SIGNOR; PMID 34199813]
UBC+UBE2G1 complex activates [this gene product] [SIGNOR; PMID 34199813]
UBC+UBE2G2 complex activates [this gene product] [SIGNOR; PMID 34199813]
UBC+UBE2H complex activates [this gene product] [SIGNOR; PMID 34199813]
UBC+UBE2I complex activates [this gene product] [SIGNOR; PMID 34199813]
UBC+UBE2J1 complex activates [this gene product] [SIGNOR; PMID 34199813]
UBC+UBE2J2 complex activates [this gene product] [SIGNOR; PMID 34199813]
UBC+UBE2K complex activates [this gene product] [SIGNOR; PMID 34199813]
UBC+UBE2L3 complex activates [this gene product] [SIGNOR; PMID 34199813]
UBC+UBE2L5 complex activates [this gene product] [SIGNOR; PMID 34199813]
UBC+UBE2L6 complex activates [this gene product] [SIGNOR; PMID 34199813]
UBC+UBE2M complex activates [this gene product] [SIGNOR; PMID 34199813]
UBC+UBE2N complex activates [this gene product] [SIGNOR; PMID 34199813]
UBC+UBE2NL complex activates [this gene product] [SIGNOR; PMID 34199813]
UBC+UBE2Q1 complex activates [this gene product] [SIGNOR; PMID 34199813]
UBC+UBE2Q2 complex activates [this gene product] [SIGNOR; PMID 34199813]
UBC+UBE2R2 complex activates [this gene product] [SIGNOR; PMID 34199813]
UBC+UBE2S complex activates [this gene product] [SIGNOR; PMID 34199813]
UBC+UBE2T complex activates [this gene product] [SIGNOR; PMID 34199813]
UBC+UBE2U complex activates [this gene product] [SIGNOR; PMID 34199813]
UBC+UBE2V1 complex activates [this gene product] [SIGNOR; PMID 34199813]
UBC+UBE2V2 complex activates [this gene product] [SIGNOR; PMID 34199813]
UBC+UBE2W complex activates [this gene product] [SIGNOR; PMID 34199813]
UBC+UBE2Z complex activates [this gene product] [SIGNOR; PMID 34199813]

Intercellular roles and location: intracellular

Target: RNF44
Identifier: Q7L0R7
Protein name: RING finger protein 44